MNXR151787: (R)-Lactate:ferricytochrome-c 2-oxidoreductase

Reaction: (R)-lactate (MNXM1371362) + 2 Cytochrome c3 (MNXM731953) = 2 H(+) (MNXM1) + pyruvate (MNXM23) + 2 Cytochrome c2 (MNXM731962)
Mass and charge balanced.
Compounds:
- (R)-lactate (MNXM1371362; chebi:16004), C3H5O3, charge -1, SMILES C[C@@H](O)C(=O)[O-]
- Cytochrome c3 (MNXM731953; seedM:cpd00109), C42H42FeN8O8S2*4, charge -1, SMILES [*]NC(=O)[C@H](CSC(C)C1=C(C)C2=N/C1=C\C1=C(C)C(CCC(=O)[O-])=C3/C=C4\N=C(/C=C5/C(C)=C(C(C)SC[C@H](NC([*])=O)C(=O)N[*])/C(=C/2)N5[Fe+]N13)C(C)=C4CCC(=O)[O-])NC([*])=O
- H(+) (MNXM1; mnx:PROTON), H, charge 1, SMILES [H+]
- pyruvate (MNXM23; chebi:15361), C3H3O3, charge -1, SMILES CC(=O)C(=O)[O-]
- Cytochrome c2 (MNXM731962; seedM:cpd00110), C42H42FeN8O8S2*4, charge -2, SMILES [*]NC(=O)[C@H](CSC(C)C1=C(C)C2=N/C1=C\C1=C(C)C(CCC(=O)[O-])=C3/C=C4\N=C(/C=C5/C(C)=C(C(C)SC[C@H](NC([*])=O)C(=O)N[*])/C(=C/2)N5[Fe]N13)C(C)=C4CCC(=O)[O-])NC([*])=O
EC numbers: 1.1.2.4 (D-lactate dehydrogenase (cytochrome))

The same reaction in each source database:
- ModelSEED rxn00146 ((R)-Lactate:ferricytochrome-c 2-oxidoreductase; D-lactate dehydrogenase; R00197): 2 Cytochrome c3+ + D-Lactate = Pyruvate + 2 H+ + 2 Cytochrome c2+
- ModelSEED rxn30364 (D-lactate dehydrogenase, mitochondrial; (R)-Lactate:ferricytochrome-c 2-oxidoreductase; D-LACDm; D-lactate dehydrogenase): 2 Cytochrome c3+ + D-Lactate = Pyruvate + 2 H+ + 2 Cytochrome c2+
